YNL162W-A (SGD:S000007624)
Organism: Saccharomyces cerevisiae S288C
Type: Gene Ontology causal activity model

Annotated activities:
- YNL162W-A has no recorded molecular function [GO_REF:0000015]
- YNL162W-A has no recorded biological process [GO_REF:0000015]
Other statements:
- YNL162W-A (located in cytoplasm) [PMID 14562095]
- YNL162W-A (located in nucleus) [PMID 14562095]